Relations between molecules in a Homo sapiens pathway from PANTHER.
Pathway Commons derived these pairs by rule from the database's reactions. Any PMIDs belong to those reactions, and may not test the pair.

ADSL catalyses a step that precedes the step catalysed by AK1 [PMID 1302001, 2004782, 16973378]; AK2 [PMID 5484814, 6182143, 8366112, 10958654, 16973378]; AK3, AK4, AK8 [PMID 16973378]; AK5 [PMID 1302001, 2004782, 9434148, 10215863, 16973378]; ATIC [PMID 1302001, 2004782, 8366112, 8567683, 9378707, 10958654 and 5 more].
ADSS1 catalyses a step that precedes the step catalysed by ADSL [PMID 1592113, 8366112, 10958654, 15786719, 16973378].
ADSS2 catalyses a step that precedes the step catalysed by ADSL [PMID 1302001, 1592113, 2004782, 2004783, 8366112, 10958654 and 2 more].
Each of AK1, NME3, NME6 catalyses a step that precedes the step catalysed by RRM1, RRM2 [PMID 14729598, 16376858]; RRM2B.
Each of AK2, AK3, AK4, AK8, NME5, NME7 catalyses a step that precedes the step catalysed by RRM1, RRM2 [PMID 16376858]; RRM2B.
AK5 catalyses a step that precedes the step catalysed by RRM1, RRM2 [PMID 9434148, 10215863, 14729598, 16376858]; RRM2B [PMID 10215863].
ATIC catalyses a step that precedes the step catalysed by ADSS1 [PMID 1592113, 8567683, 11096114, 11948179, 15786719, 18388293]; ADSS2 [PMID 1592113, 2004783, 8567683, 9378707, 11096114, 11948179 and 3 more]; IMPDH2 [PMID 7763314, 7903306, 8567683, 9378707, 11096114, 11948179 and 3 more].
GMPS catalyses a step that precedes the step catalysed by AK1, AK4, AK8 [PMID 8089153]; AK2 [PMID 195572, 4073493, 5484814, 6182143, 7706277, 8089153 and 4 more]; AK3 [PMID 4073493, 8089153, 11485571]; AK5 [PMID 8089153, 9434148, 10215863]; GUK1 [PMID 197968, 211390, 8089153, 8663313, 17277075, 23816837].
GUK1 catalyses a step that precedes the step catalysed by NME1, NME2 [PMID 197968, 211390, 8663313, 9924799, 17277075, 20216118]; NME3, NME5, NME6, NME7, RRM2B [PMID 8663313]; NME4 [PMID 8663313, 9098850]; RRM1, RRM2 [PMID 8663313, 14729598, 16376858].
IMPDH2 catalyses a step that precedes the step catalysed by GMPS [PMID 942489, 7706277, 7763314, 7903306, 8089153, 16464785 and 1 more].
Each of NME1, NME2 catalyses a step that precedes the step catalysed by RRM1, RRM2 [PMID 9924799, 14729598, 16376858]; RRM2B [PMID 6997299, 7050910, 8483833, 9924799].
NME4 catalyses a step that precedes the step catalysed by RRM1, RRM2 [PMID 9098850, 16376858]; RRM2B [PMID 9098850].
PPAT catalyses a step that precedes the step catalysed by GART [PMID 762062, 2147474, 2183217, 4348202, 4726295, 8106516 and 3 more].
Each of RRM1, RRM2 catalyses a step that precedes the step catalysed by DSCAML1; NME1, NME2 [PMID 9924799, 14729598, 16376858]; NME3, NME6 [PMID 14729598, 16376858]; NME4 [PMID 9098850, 9099850, 16376858]; NME5, NME7 [PMID 16376858].
RRM2B catalyses a step that precedes the step catalysed by DSCAML1, NME3, NME5, NME6, NME7; NME1, NME2 [PMID 6997299, 7050910, 8483833, 9924799]; NME4 [PMID 9098850, 9099850].
Each of glycine, 5-phospho-beta-D-ribosylamine is consumed under control of GART.
10-formyltetrahydrofolic acid is consumed under control of ATIC.
adenosine 5'-monophosphate is consumed under control of AK1, AK4, AK8; AK2 [PMID 195572, 8843353, 9434148, 11485571]; AK3 [PMID 11485571]; AK5 [PMID 9434148].
dADP is consumed under control of DSCAML1, NME1, NME2, NME3, NME4, NME5, NME6, NME7.
ADP is consumed under control of RRM1, RRM2 [PMID 14729598]; RRM2B.
5-O-phosphono-alpha-D-ribofuranosyl diphosphate is consumed under control of PPAT.
IMP is consumed under control of ADSS1, ADSS2, IMPDH2.
guanosine 5'-monophosphate is consumed under control of GUK1.
GDP is consumed under control of NME1, NME2, NME3, NME4, NME5, NME6, NME7.
glutamine is consumed under control of GMPS, PPAT.
dGDP is consumed under control of NME1, NME2, NME3, NME4.
thiol is consumed under control of RRM1, RRM2, RRM2B.
aspartate(2-) is consumed under control of ADSS1, ADSS2.
ATP(4-) is consumed under control of NME1, NME2 [PMID 9924799, 15242782]; NME3, NME5, NME6, NME7; NME4 [PMID 9098850, 9099850].
xanthosine 5'-phosphate is consumed under control of GMPS.
10-formyltetrahydrofolic acid is used to produce tetrahydrofolate.
adenosine 5'-monophosphate is used to produce ADP [PMID 195572, 8843353, 9434148, 11485571].
dADP is used to produce dATP.
dATP is used to produce ATP(4-).
ADP is used to produce dADP.
5-O-phosphono-alpha-D-ribofuranosyl diphosphate is used to produce 5-phospho-beta-D-ribosylamine, glutamate(2-).
IMP is used to produce xanthosine 5'-phosphate.
guanosine 5'-monophosphate is used to produce ADP, GDP.
GDP is used to produce ADP, GTP(4-).
glutamine is used to produce 5-phospho-beta-D-ribosylamine, adenosine 5'-monophosphate, glutamate(2-), guanosine 5'-monophosphate.
dGDP is used to produce dGTP.
thiol is used to produce dADP, dGDP.
ATP(4-) is used to produce ADP, GTP(4-) [PMID 9099850, 15242782].
xanthosine 5'-phosphate is used to produce adenosine 5'-monophosphate, glutamate(2-), guanosine 5'-monophosphate.
ADSL controls production of adenosine 5'-monophosphate [PMID 1302001, 2004782]; fumarate(2-) [PMID 1302001, 2004782, 8366112, 10958654, 16973378, 18388293 and 1 more].
Each of AK1, AK4, AK8 controls production of ADP.
AK2 controls production of ADP [PMID 195572, 8843353, 9434148, 11485571].
AK3 controls production of ADP [PMID 11485571].
AK5 controls production of ADP [PMID 9434148].
ATIC controls production of IMP, tetrahydrofolate.
DSCAML1 controls production of dATP.
GMPS controls production of adenosine 5'-monophosphate [PMID 4073493]; glutamate(2-), guanosine 5'-monophosphate.
GUK1 controls production of ADP, GDP.
IMPDH2 controls production of xanthosine 5'-phosphate.
Each of NME1, NME2 controls production of dATP; dGTP [PMID 7050910]; ADP [PMID 15242782]; GTP(4-) [PMID 9924799, 15242782].
NME3 controls production of ADP, GTP(4-), dATP, dGTP.
NME4 controls production of dATP; ADP, dGTP [PMID 9099850]; GTP(4-) [PMID 9098850, 9099850].
Each of NME5, NME6, NME7 controls production of ADP, GTP(4-), dATP.
PPAT controls production of 5-phospho-beta-D-ribosylamine, glutamate(2-).
Each of RRM1, RRM2, RRM2B controls production of dADP, dGDP.
glycine reacts with 5-phospho-beta-D-ribosylamine.
ADP reacts with thiol.
5-O-phosphono-alpha-D-ribofuranosyl diphosphate reacts with glutamine.
IMP reacts with aspartate(2-).
GDP reacts with ATP(4-).
glutamine reacts with xanthosine 5'-phosphate.

Genes (26): ADSL, ADSS1, ADSS2, AK1, AK2, AK3, AK4, AK5, AK8, ATIC, DSCAML1, GART, GMPS, GUK1, IMPDH2, NME1, NME2, NME3, NME4, NME5, NME6, NME7, PPAT, RRM1, RRM2, RRM2B
Small molecules (22): 10-formyltetrahydrofolic acid; 5-O-phosphono-alpha-D-ribofuranosyl diphosphate; 5-phospho-beta-D-ribosylamine; ADP; ATP(4-); GDP; GTP(4-); IMP; adenosine 5'-monophosphate; aspartate(2-); dADP; dATP; dGDP; dGTP; fumarate(2-); glutamate(2-); glutamine; glycine; guanosine 5'-monophosphate; tetrahydrofolate; thiol; xanthosine 5'-phosphate

Pathway: De novo purine biosynthesis